MNXR146542: Thiamine diphosphate transport in via anion antiport, mitochondria

Reaction: 2 PMF (MNXM01) [side 1] + thiamine diphosphate (MNXM256) [side 1] + 2 H2O (WATER) [side 2] = 2 PMF (MNXM01) [side 2] + thiamine diphosphate (MNXM256) [side 2] + 2 H2O (WATER) [side 1]
Mass and charge balanced. Transport between compartments.
Compounds:
- PMF (MNXM01; mnx:PMF), H, charge 1, SMILES [H+]
- thiamine diphosphate (MNXM256; chebi:58937), C12H16N4O7P2S, charge -2, SMILES CC1=NC(N)=C(C[N+]2=CSC(CCOP(=O)([O-])OP(=O)([O-])[O-])=C2C)C=N1
- H2O (WATER; mnx:WATER), H2O, charge 0, SMILES [H]O[H]

The same reaction in each source database:
- BiGG THMPPtm (Thiamine diphosphate transport in via anion antiport, mitochondria): 2 Hydroxide ion HO [cytosol] + Thiamine diphosphate [mitochondrion] = Thiamine diphosphate [cytosol] + 2 Hydroxide ion HO [mitochondrion]
